Pathway figure: Translation regulation of the mTOR signaling pathway and translation process
Paper: Genome-Wide Analysis of Host mRNA Translation during Hepatitis C Virus Infection. Hélène Colman, et al. J Virol. 2013 Jun;87(12):6668-6677. PMC3676112, F7
Text mining of the figure suggests these Homo sapiens genes: MTOR, RICTOR, HIF1A, EIF4B, TSC1, RHEB, TSC2, EIF4E, BRAF, RPS27A, EEF2, RPL3, ETF1, RPS13, EIF4H, RPS5, EIF3G, EEF1G, EIF3J, RPL17, RPL9, RPS14, RPLP0, EIF5B

Caption: Translation regulation of the mTOR signaling pathway and translation process. (A) Representation of the mTOR signaling KEGG pathway, significantly associated with translationally regulated genes. The translationally upregulated genes are shown in red and the translationally downregulated genes in green. The direction of transcriptional regulation (P < 0.05, fold change > 2) is indicated by arrows beside the gene names. (B) Representation of the network of interactions between the translationally regulated proteins related to translation (obtained with Cytoscape and the MiMI plugin). As for the KEGG pathway, the translationally upregulated genes are shown in red and the translationally downregulated genes in green, and potential transcriptional regulations are indicated by arrows beside the circles.
